glra2 (ZFIN:ZDB-GENE-090407-1)
Organism: Danio rerio
Type: Gene Ontology causal activity model

Annotated activities:
- glra2 has extracellularly glycine-gated ion channel activity [direct assay: PMID 30323738]